Curated chemical-gene interactions, Comparative Toxicogenomics Database
Organism: Stomoxys calcitrans

Effects on cell and tissue processes:
- the compound results in increased chemosensory behavior (PMID 23564737)
- the compound results in decreased flight behavior (PMID 23564737)
- the compound results in increased positive regulation of chemorepellent activity (PMID 23564737)
- the compound results in decreased positive regulation of host-seeking behavior (PMID 23564737)
- the compound results in increased response to odorant, in Arthropod Antennae (PMID 23564737)

Compound: Eucalyptol (MeSH D000077591)
